MNXR154898: Biomass component: Carbohydrates

Reaction: Biomass: carbohydrates (MNXM1092606) + 4.3401 UDP (MNXM1102128) + 1.9465 GDP (MNXM1103285) = BIOMASS + 0.1256 GDP-mannose-2-sulfate (MNXM1093019) + 0.4968 UDP-beta-L-rhamnose (MNXM1094415) + 1.548 GDP-alpha-D-mannose (MNXM1104188) + 0.9697 UDP-alpha-D-galactose (MNXM1104754) + 0.3533 UDP-alpha-D-glucuronate (MNXM1104890) + 0.5039 UDP-alpha-D-xylose (MNXM1363954) + 1.8039 UDP-alpha-D-glucose (MNXM1364019) + 0.2729 GDP-L-fucose (MNXM1364175) + 0.2126 UDP-L-arabinose (MNXM738669)
Not balanced or not checked.
Compounds:
- Biomass: carbohydrates (MNXM1092606; biggM:biomass_carb)
- UDP (MNXM1102128; chebi:58223), C9H11N2O12P2, charge -3, SMILES O=C1C=CN([C@@H]2O[C@H](COP(=O)([O-])OP(=O)([O-])[O-])[C@@H](O)[C@H]2O)C(=O)N1
- GDP (MNXM1103285; chebi:58189), C10H12N5O11P2, charge -3, SMILES NC1=NC2=C(N=CN2[C@@H]2O[C@H](COP(=O)([O-])OP(=O)([O-])[O-])[C@@H](O)[C@H]2O)C(=O)N1
- BIOMASS (BIOMASS; mnx:BIOMASS)
- GDP-mannose-2-sulfate (MNXM1093019; biggM:gdpman2s)
- UDP-beta-L-rhamnose (MNXM1094415; biggM:udprmn)
- GDP-alpha-D-mannose (MNXM1104188; chebi:57527), C16H23N5O16P2, charge -2, SMILES NC1=NC2=C(N=CN2[C@@H]2O[C@H](COP(=O)([O-])OP(=O)([O-])O[C@H]3O[C@H](CO)[C@@H](O)[C@H](O)[C@@H]3O)[C@@H](O)[C@H]2O)C(=O)N1
- UDP-alpha-D-galactose (MNXM1104754; chebi:66914), C15H22N2O17P2, charge -2, SMILES O=C1C=CN([C@@H]2O[C@H](COP(=O)([O-])OP(=O)([O-])O[C@H]3O[C@H](CO)[C@H](O)[C@H](O)[C@H]3O)[C@@H](O)[C@H]2O)C(=O)N1
- UDP-alpha-D-glucuronate (MNXM1104890; chebi:58052), C15H19N2O18P2, charge -3, SMILES O=C1C=CN([C@@H]2O[C@H](COP(=O)([O-])OP(=O)([O-])O[C@H]3O[C@H](C(=O)[O-])[C@@H](O)[C@H](O)[C@H]3O)[C@@H](O)[C@H]2O)C(=O)N1
- UDP-alpha-D-xylose (MNXM1363954; chebi:57632), C14H20N2O16P2, charge -2, SMILES O=C1C=CN([C@@H]2O[C@H](COP(=O)([O-])OP(=O)([O-])O[C@H]3OC[C@@H](O)[C@H](O)[C@H]3O)[C@@H](O)[C@H]2O)C(=O)N1
- UDP-alpha-D-glucose (MNXM1364019; chebi:58885), C15H22N2O17P2, charge -2, SMILES O=C1C=CN([C@@H]2O[C@H](COP(=O)([O-])OP(=O)([O-])O[C@H]3O[C@H](CO)[C@@H](O)[C@H](O)[C@H]3O)[C@@H](O)[C@H]2O)C(=O)N1
- GDP-L-fucose (MNXM1364175; chebi:17009), C16H25N5O15P2, charge 0, SMILES C[C@@H]1OC(OP(=O)(O)OP(=O)(O)OC[C@H]2O[C@@H](N3C=NC4=C3N=C(N)NC4=O)[C@H](O)[C@@H]2O)[C@@H](O)[C@H](O)[C@@H]1O
- UDP-L-arabinose (MNXM738669; biggM:udparab)

The same reaction in each source database:
- BiGG BIOMASS_carb_c (Biomass component: Carbohydrates): 1.9465 GDP C10H12N5O11P2 + 6.2866 H+ + 4.3401 UDP C9H11N2O12P2 + Biomass: carbohydrates = BIOMASS + 0.2729 GDP-L-fucose + 1.548 GDP-D-mannose + 1.8039 UDPglucose + 0.9697 UDPgalactose + 0.3533 UDP-D-glucuronate + 0.5039 UDP-D-xylose + 0.2126 UDP-L-arabinose + 0.4968 UDP-beta-L-rhamnose + 0.1256 GDP-mannose-2-sulfate
